Operon: gabT to gabD operon
Species: Bacillus subtilis 168
Database: SubtiWiki

Genes in order:
1. gabT (BSU_03900): gamma-aminobutyrate transaminase
2. gabD (BSU_03910): succinate-semialdehyde dehydrogenase (NADP)

Activated by: gabR
Sigma factor: sigA
